ABHD17A: pathway-derived functional interactions
Reactome functional interaction network. Organism: Homo sapiens.

- ABHD17A is functionally linked, without direction, to [catalysis, inhibition] HRAS, KRAS, NRAS.
- ABHD17A is functionally linked, without direction, to [same reaction] ABHD17B, ABHD17C, LYPLA1.